MNXR161152: Phospholipid: diacylglycerol acyltransferase (20:5(5Z,8Z,11Z,14Z,17Z)/20:5(5Z,8Z,11Z,14Z,17Z)/18:2(9Z,12Z))

Reaction: 1,2-Diacyl-sn-glycerol(20:5(5Z,8Z,11Z,14Z,17Z)/20:5(5Z,8Z,11Z,14Z,17Z)) (MNXM1091561) + Phosphatidylcholine(18:2(9Z,12Z)/18:2(9Z,12Z)) (MNXM1093777) = 1-18:2(9Z,12Z)-2-lysophosphatidylcholine (MNXM1091653) + Triacylglycerol (20:5(5Z,8Z,11Z,14Z,17Z)/20:5(5Z,8Z,11Z,14Z,17Z)/18:2(9Z,12Z)) (MNXM1094229)
Not balanced or not checked.
Compounds:
- 1,2-Diacyl-sn-glycerol(20:5(5Z,8Z,11Z,14Z,17Z)/20:5(5Z,8Z,11Z,14Z,17Z)) (MNXM1091561; biggM:12dgr205n3)
- Phosphatidylcholine(18:2(9Z,12Z)/18:2(9Z,12Z)) (MNXM1093777; biggM:pc182_9_12)
- 1-18:2(9Z,12Z)-2-lysophosphatidylcholine (MNXM1091653; biggM:1agpc182)
- Triacylglycerol (20:5(5Z,8Z,11Z,14Z,17Z)/20:5(5Z,8Z,11Z,14Z,17Z)/18:2(9Z,12Z)) (MNXM1094229; biggM:tag205n3205n3182n6)

The same reaction in each source database:
- BiGG PLDAGAT_EPA_EPA_LNA_PC_5_c (Phospholipid: diacylglycerol acyltransferase (20:5(5Z,8Z,11Z,14Z,17Z)/20:5(5Z,8Z,11Z,14Z,17Z)/18:2(9Z,12Z))): 1-18:2(9Z,12Z)-2-lysophosphatidylcholine + Triacylglycerol (20:5(5Z,8Z,11Z,14Z,17Z)/20:5(5Z,8Z,11Z,14Z,17Z)/18:2(9Z,12Z)) = 1,2-Diacyl-sn-glycerol(20:5(5Z,8Z,11Z,14Z,17Z)/20:5(5Z,8Z,11Z,14Z,17Z)) + Phosphatidylcholine(18:2(9Z,12Z)/18:2(9Z,12Z))
